FGFR1: pathway-derived functional interactions
Reactome functional interaction network. Organism: Homo sapiens.

FGFR1 acts on [activation, catalysis] HRAS, KRAS, NRAS.
FGFR1 acts on [activation, same complex, shared input] PLCG1.
FGFR1 acts on [catalysis, same complex, shared input] RPS27A, UBA52, UBB, UBC.
FGFR1 acts on [catalysis] AKT1, AKT2, AKT3, PRKCE, PRKCG, PRKCI, PRKCQ.
FGFR1 inhibits (-) [inhibition, same complex, shared input] FGF17, FGF23, FGF4, FGF5, FGF6, FGF9.
FGFR1 inhibits (-) [inhibition] SPRY2.
FGFR1 inhibits (-) and is acted on by [activation, inhibition, same complex, shared input] FGF2.
FGFR1 inhibits (-) and is acted on by [activation, inhibition] GIPC1, TGFBR3.
FGFR1 inhibits (-) and is acted on by [catalysis, inhibition, same complex, shared input] FGF1, FGF20, FGF8.
FGFR1 is acted on by [activation, same complex, shared input] ANOS1.
FGFR1 is acted on by [activation] CDH2, CTNNA1, CTNNB1, CTNND1, IL1RAP, IL1RL1, IL33, IRAK1, IRAK4, JUP, MYD88, TRAF6.
FGFR1 is acted on by [catalysis] FGF13, MAPK1, MAPK3.
FGFR1 is acted on by [expression control, same reaction] EP300.
FGFR1 is acted on by [expression control] BATF, BCL11A, CEBPB, MAX, PBX3, SPI1, SRF, TAL1.
FGFR1 is functionally linked, without direction, to [same complex, shared input] CBL, FGF10, FGF22, FGF3, FLRT1, FLRT2, FLRT3, FRS2, FRS3, GAB1, GPC1, GRB2, KL, L1CAM, PIK3CA, PIK3CB, PIK3R1, PTPN11, RASA1, SDC4, SHC1, SHC3, SOS1, SOS2.
FGFR1 is functionally linked, without direction, to [same complex] PIK3R2.
FGFR1 is functionally linked, without direction, to [same reaction] CREBBP, EOMES, KAT2B, MAML1, MAML2, MAML3, MSGN1, NOTCH1, RBPJ, SNW1, TBXT, WNT3A.
FGFR1 is inhibited by (-) [inhibition, same complex, shared input] NCAM1.